# maeA

Organism: Escherichia coli K-12 MG1655
Source: RegulonDB 14.5
Location: 1553972-1555669, reverse strand
Promoter sequences: the transcription start is the capital letter

Genes in order:
1. maeA (b1479): malate dehydrogenase (oxaloacetate-decarboxylating)

Transcription units:
- maeA; repressed by FnrS. Weak evidence.
